Stigmatellin biosynthetic gene cluster (DoBISCUIT)

Organism: Allostigmatella aurantiaca Sg a15; strain Sga15

Genes, in cluster order
- Stigm_00010 (AJ421825 6231-4978, -): putative cytochrome P450. 5.1 general function
- Stigm_00020 (AJ421825 6369-7730, +): putative protein kinase. 5.1 general function
- Stigm_00030 (AJ421825 8577-7849, -): putative methyltransferase. 5.1 general function
- Stigm_00040 (AJ421825 8879-8622, -): putative acyl-CoA-binding protein. 5.1 general function
- Stigm_00050 (AJ421825 9066-10070, +): putative oxidoreductase. 5.1 general function
  note: ORF4
  PMID 11809757: The biosynthesis of the aromatic myxobacterial electron transport inhibitor stigmatellin is directed by a novel type of modular polyketide synthase. (J Biol Chem. , 2002) Curator's comment: S. aurantiacaにおいてstigmatellin形成を担う遺伝子セットの報告。 ORF4は真核のpotassium channel beta-chains(Solanum tuberosum_kb1)に似ている。 主に真核で使用されると考えられていたタンパクを利用するのはmyxobacteriaの特徴。 Related Reference ACC Q70J78 NITE Chro_00200 PmId PMID 15112992: Biosynthesis of the antitumor chromomycin A3 in Streptomyces griseus: analysis of the gene cluster and rational design of novel chromomycin analogs. (Chem Biol. , 2004) Curator's comment: 63rd(Q70J78) 56%, 1e-100 Streptomyces griseus subsp. griseus_cmmWI Side-chain ketoreductase CmmWI: Ketoreductase mithramycin生合成においてC-3側鎖に影響するketoreduction stepに関連することが証明されたketoreductase_MtmWに似ている。 cmmWI mutantはmithramycin非産生、C-3側鎖のみが異なる新規化合物を蓄積する。それらは抗癌活性を示す。 以上からC-3側鎖のC-4'を還元するketoreductaseであると提唱されている。 またこれら蓄積化合物はすべてchromomycin A3と同様にglycosylateされているので、C-3側鎖形成は最終stepであると考えられる。 ACC Q194Q1 NITE Mith_00240 PmId PMID 12733914: Mithramycin SK, a novel antitumor drug with improved therapeutic index, mithramycin SA, and demycarosyl-mithramycin SK: three new products generated in the mithramycin producer Streptomyces argillaceus through combinatorial biosynthesis. (J Am Chem Soc. , 2003) PMID 16571899: Novel GC-rich DNA-binding compound produced by a genetically engineered mutant of the mithramycin producer Streptomyces argillaceus exhibits improved transcriptional repressor act
- Stigm_00060 (AJ421825 10428-10862, +): ribosome-binding factor A family protein. 5.2 function unknown
- Stigm_00070 (AJ421825 10859-12016, +): hypothetical protein. 5.4 hypothetical protein
- Stigm_00080 (AJ421825 13974-12082, -): putative glycosidase. 5.1 general function
  note: ORF1
  PMID 11809757: The biosynthesis of the aromatic myxobacterial electron transport inhibitor stigmatellin is directed by a novel type of modular polyketide synthase. (J Biol Chem. , 2002) Curator's comment: S. aurantiacaにおいてstigmatellin形成を担う遺伝子セットの報告。 ORF1はPaenibacillus polymyxaのcellulase(P23548)に似ている。 Family/Domain FD IPR001547 Curator's comment: [IPR001547] Glycoside hydrolase, family 5 (Domain) function; hydrolase activity, hydrolyzing O-glycosyl compounds
- stiA (Stigm_00090, AJ421825 14345-21466, +): polyketide synthase. 1.1 PKS
  modules and substrates: 0; 1; acetyl-CoA; methylmalonyl-CoA
  domain order (lower case is inactive): ACP - KS - AT - AT - DH - KR - ACP
  PMID 11809757: The biosynthesis of the aromatic myxobacterial electron transport inhibitor stigmatellin is directed by a novel type of modular polyketide synthase. (J Biol Chem. , 2002) Curator's comment: S. aurantiacaにおいてstigmatellin形成を担う遺伝子セットの報告。 stiA (7122 bp) ACPL-(0-84), KS-(85-508), ATL-(608-926), AT-(1049-1367), DH-(1378-1598), KR-(1962-2214), ACP-(2225-2327) myxalamid、myxothiazol、soraphenの生合成PKSの最初のmoduleと同じようにATが2つある珍しい構成だが、それらと違って特殊なstarter unitをロードするわけではなくacetyl-CoAを利用する。 1つめのAT(ATL)がstarter unitを認識し、2つめのAT(AT1)が伸長unitをロードすると考えられている。 [13C]acetate and [13C]propionate取り込み実験で、polyketideを合成する基質が確認されている。
- stiB (Stigm_00100, AJ421825 21463-26220, +): polyketide synthase. 1.1 PKS
  modules and substrates: 2 malonyl-CoA
  domain order (lower case is inactive): KS - AT - KR - ACP
  PMID 11809757: The biosynthesis of the aromatic myxobacterial electron transport inhibitor stigmatellin is directed by a novel type of modular polyketide synthase. (J Biol Chem. , 2002) Curator's comment: S. aurantiacaにおいてstigmatellin形成を担う遺伝子セットの報告。 stiB (4758 bp) KS-(31-456), AT-(565-880), KR-(1172-1427), ACP-(1436-1544) stigmatellin C9'-C10'の二重結合形成に必要なはずのDH domainを持たない。 StiGでDH domanが余っており、これが担うかもしれない。 [13C]acetate and [13C]propionate取り込み実験で、polyketideを合成する基質が確認されている。
- stiC (Stigm_00110, AJ421825 26284-31941, +): polyketide synthase. 1.1 PKS
  modules and substrates: 3 malonyl-CoA
  domain order (lower case is inactive): KS - AT - DH - KR - ACP
  PMID 11809757: The biosynthesis of the aromatic myxobacterial electron transport inhibitor stigmatellin is directed by a novel type of modular polyketide synthase. (J Biol Chem. , 2002) Curator's comment: S. aurantiacaにおいてstigmatellin形成を担う遺伝子セットの報告。 stiC (5659 bp) KS-(17-443), AT-(559-977), DH-(888-1109), KR-(1474-1722), ACP-(1740-1841) 以前に取得されたStigmatellinを合成できないMutantはこの遺伝子へのInsertionであったことが判明。 [13C]acetate and [13C]propionate取り込み実験で、polyketideを合成する基質が確認されている。
- stiD (Stigm_00120, AJ421825 31943-37738, +): polyketide synthase. 1.1 PKS
  modules and substrates: 4 methylmalonyl-CoA
  domain order (lower case is inactive): KS - AT - OM - KR - ACP
  PMID 11809757: The biosynthesis of the aromatic myxobacterial electron transport inhibitor stigmatellin is directed by a novel type of modular polyketide synthase. (J Biol Chem. , 2002) Curator's comment: S. aurantiacaにおいてstigmatellin形成を担う遺伝子セットの報告。 stiD (5805 bp) KS-(39-471), AT-(586-904), OMT-(988-1263), KR-(1520-1778), ACP-(1793-1893) [13C]acetate and [13C]propionate取り込み実験で、polyketideを合成する基質が確認されている。
- stiE (Stigm_00130, AJ421825 37740-43553, +): polyketide synthase. 1.1 PKS
  modules and substrates: 5 methylmalonyl-CoA
  domain order (lower case is inactive): KS - AT - OM - KR - ACP
  PMID 11809757: The biosynthesis of the aromatic myxobacterial electron transport inhibitor stigmatellin is directed by a novel type of modular polyketide synthase. (J Biol Chem. , 2002) Curator's comment: S. aurantiacaにおいてstigmatellin形成を担う遺伝子セットの報告。 stiE (5814 bp) KS-(34-460), AT-(568-886), OMT-(978-1252), KR-(1522-1769), ACP-(1785-1885) [13C]acetate and [13C]propionate取り込み実験で、polyketideを合成する基質が確認されている。
- stiF (Stigm_00140, AJ421825 43546-50202, +): polyketide synthase. 1.1 PKS
  modules and substrates: 6 malonyl-CoA
  domain order (lower case is inactive): KS - AT - DH - ER - KR - ACP
  PMID 11809757: The biosynthesis of the aromatic myxobacterial electron transport inhibitor stigmatellin is directed by a novel type of modular polyketide synthase. (J Biol Chem. , 2002) Curator's comment: S. aurantiacaにおいてstigmatellin形成を担う遺伝子セットの報告。 stiF (6657 bp) KS-(28-452), AT-(560-875), DH-(886-1104), ER-(1485-1789), KR-(1813-2066), ACP-(2077-2177) [13C]acetate and [13C]propionate取り込み実験で、polyketideを合成する基質が確認されている。
- stiG (Stigm_00150, AJ421825 50205-54401, +): polyketide synthase. 1.1 PKS
  modules and substrates: 7 methylmalonyl-CoA
  domain order (lower case is inactive): KS - AT - DH - ACP
  PMID 11809757: The biosynthesis of the aromatic myxobacterial electron transport inhibitor stigmatellin is directed by a novel type of modular polyketide synthase. (J Biol Chem. , 2002) Curator's comment: S. aurantiacaにおいてstigmatellin形成を担う遺伝子セットの報告。 stiG (4197 bp) KS-(37-463), AT-(580-898), DH-(908-1125), ACP-(1258-1358) KR domainがないのにDH domainがあり、このDH domainはStiBで足りない分を補完するかもしれない。 [13C]acetate and [13C]propionate取り込み実験で、polyketideを合成する基質が確認されている。
- stiH (Stigm_00160, AJ421825 54398-59212, +): polyketide synthase. iterative; 1.1 PKS
  modules and substrates: 8 malonyl-CoA
  domain order (lower case is inactive): KS - AT - kr - ACP
  PMID 11809757: The biosynthesis of the aromatic myxobacterial electron transport inhibitor stigmatellin is directed by a novel type of modular polyketide synthase. (J Biol Chem. , 2002) Curator's comment: S. aurantiacaにおいてstigmatellin形成を担う遺伝子セットの報告。 stiH (4815 bp) KS-(37-462), AT-(572-891), KR-(1199-1445), ACP-(1466-1566) 典型的なNADPH-binding siteを欠くので、KR domainはinactiveと思われる。 StiH, StiJにある2つのmoduleで、3分子のmalonyl-CoA伸長をしなければならないので、どちらかのmoduleがiterativeに働く。 [13C]acetate and [13C]propionate取り込み実験で、polyketideを合成する基質が確認されている。
- stiJ (Stigm_00170, AJ421825 59223-63002, +): polyketide synthase. iterative; 1.1 PKS
  modules and substrates: 10 malonyl-CoA
  domain order (lower case is inactive): KS - AT - ACP
  PMID 11809757: The biosynthesis of the aromatic myxobacterial electron transport inhibitor stigmatellin is directed by a novel type of modular polyketide synthase. (J Biol Chem. , 2002) Curator's comment: S. aurantiacaにおいてstigmatellin形成を担う遺伝子セットの報告。 stiJ (3780 bp) KS-(34-460), AT-(566-885), ACP-(948-1048), CY-(1037-1259) StiH, StiJにある2つのmoduleで、3分子のmalonyl-CoA伸長をしなければならないので、どちらかのmoduleがiterativeに働く。 C末にNRPSのCyドメインに類似した部分があり、そこが環状化を行うと考えられる。 [13C]acetate and [13C]propionate取り込み実験で、polyketideを合成する基質が確認されている。 本ORFのMutantは、芳香環部分を欠いた化合物Aurachin A, Cを産生する。
- stiK (Stigm_00180, AJ421825 63070-63840, +): putative methyltransferase. 3.2 modification methylation
  PMID 11809757: The biosynthesis of the aromatic myxobacterial electron transport inhibitor stigmatellin is directed by a novel type of modular polyketide synthase. (J Biol Chem. , 2002) Curator's comment: S. aurantiacaにおいてstigmatellin形成を担う遺伝子セットの報告。 stiK (771 bp) Similar to methyltransferases 本ORFはStigmatellinの骨格が出来た後で芳香環部分のHydroxy基にMethyl基を転移させ、OMeとすると推測される。 Family/Domain FD IPR010233, IPR013216 Curator's comment: [IPR010233] Ubiquinone biosynthesis O-methyltransferase (Family) function; 2-polyprenyl-6-methoxy-1,4-benzoquinone methyltransferase activity [IPR013216] Methyltransferase type 11 (Domain) function; methyltransferase activity
- stiL (Stigm_00190, AJ421825 63899-65470, +): hydroxylase. C-8; 3.1 modification hydroxylation
- Stigm_00200 (AJ421825 65537-66808, +): putative tRNA nucleotidyltransferase putative CCA-adding enzyme. 5.1 general function

PKS Type: TypeI iterative
Starter Unit: acetyl-CoA
Chain Length: 11
Sugar Unit: none
Activity: Antifungal
Composition: A: C30H42O7, Stigmatellin

References
The biosynthesis of the aromatic myxobacterial electron transport inhibitor stigmatellin is directed by a novel type of modular polyketide synthase. Gaitatzis N, Silakowski B, Kunze B, Nordsiek G, Blocker H, Hofle G, Muller R. J Biol Chem. 277 (2002) 13082-90, PMID 11809757